(6,7-dimethoxyquinolin-4-yl)(5-methoxy-2,2-dimethyl-2H-chromen-6-yl)methyl acetate
Homo sapiens, Comparative Toxicogenomics Database, MeSH C000601052

(6,7-dimethoxyquinolin-4-yl)(5-methoxy-2,2-dimethyl-2H-chromen-6-yl)methyl acetate results in decreased expression of protein:
- ERBB2, HIF1A, IGF2, PECAM1 (PMID 25976766)

(6,7-dimethoxyquinolin-4-yl)(5-methoxy-2,2-dimethyl-2H-chromen-6-yl)methyl acetate results in increased expression of protein modified form:
- CASP3 (PMID 25976766)

(6,7-dimethoxyquinolin-4-yl)(5-methoxy-2,2-dimethyl-2H-chromen-6-yl)methyl acetate results in decreased expression of mRNA:
- IGF2 (PMID 25976766)

Effects on cell and tissue processes:
- (6,7-dimethoxyquinolin-4-yl)(5-methoxy-2,2-dimethyl-2H-chromen-6-yl)methyl acetate results in decreased positive regulation of angiogenesis, in Human Umbilical Vein Endothelial Cells (PMID 25976766)
- (6,7-dimethoxyquinolin-4-yl)(5-methoxy-2,2-dimethyl-2H-chromen-6-yl)methyl acetate results in decreased positive regulation of angiogenesis, in Lung, Cell Line, Tumor (PMID 25976766)
- (6,7-dimethoxyquinolin-4-yl)(5-methoxy-2,2-dimethyl-2H-chromen-6-yl)methyl acetate results in increased positive regulation of apoptotic process, in Lung, Cell Line, Tumor (PMID 25976766)
- (6,7-dimethoxyquinolin-4-yl)(5-methoxy-2,2-dimethyl-2H-chromen-6-yl)methyl acetate results in increased positive regulation of cell death, in Human Umbilical Vein Endothelial Cells (PMID 25976766)
- (6,7-dimethoxyquinolin-4-yl)(5-methoxy-2,2-dimethyl-2H-chromen-6-yl)methyl acetate results in increased positive regulation of cell death, in Bronchi, Epithelial Cells, Cell Line (PMID 25976766)
- (6,7-dimethoxyquinolin-4-yl)(5-methoxy-2,2-dimethyl-2H-chromen-6-yl)methyl acetate results in decreased positive regulation of cell migration, in Lung, Cell Line, Tumor (PMID 25976766)
